Relations of Homo sapiens PAGE5 in Comparative Toxicogenomics Database, through Pathway Commons
Gene-to-gene relations here were derived automatically, often by joining two papers through a shared chemical. They need not mean that one gene acts on the other.

PAGE5 is affected by 5-aza-2'-deoxycytidine [PMID 21856257]; CGP 52608 [PMID 28238834]; Resveratrol [PMID 23557933]; benzo[a]pyrene [PMID 27901495]; clothianidin [PMID 31626844]; silicon dioxide [PMID 23806026].
PAGE5 is in a complex with RORA.